Text mining of the figure suggests these Homo sapiens genes: FDX2, SREBF2, SC5D, EBP

Caption: Key IRs significantly affecting ecdysone synthesis. Pink nodes indicate proteins, blue nodes indicate reactions, and yellow nodes indicate proteins in the ecdysone synthesis pathway
Paper: Reconstruction of Metabolic–Protein Interaction Integrated Network of Eriocheir sinensis and Analysis of Ecdysone Synthesis. Tong Hao, et al. Genes (Basel). 2024 Apr;15(4). PMC11049885, F6
Pathway figure: Key IRs significantly affecting ecdysone synthesis
